FUR4 (SGD:S000000225)
GO-CAM causal activity model. Organism: Saccharomyces cerevisiae S288C.

Annotated activities:
- FUR4 acts in transmembrane transport [direct assay: PMID 8948441]
- FUR4 acts in uracil transport [direct assay: PMID 8948441]
- FUR4 has uracil:monoatomic cation symporter activity [direct assay: PMID 8948441]
Other statements:
- FUR4 (located in cell periphery) [high throughput direct assay: PMID 26928762]
- FUR4 (located in eisosome) [direct assay: PMID 15536122]
- FUR4 (located in fungal-type vacuole) [high throughput direct assay: PMID 26928762]
- FUR4 (located in plasma membrane) [direct assay: PMID 8948441]